Autolysosome membrane
Organism: Homo sapiens
Source: UniProt location, location

Members (8):
1. HLA-DRA, HLA-DRB1, HLA-DRB3, PLEKHM1, RAB30, RAB39A, RAB39B, STX17